MNXR196188: reaction in the MetaNetX namespace

Reaction: 1-(3,4-Dihydroxyphenyl)-1-decene-3,5-dione = 1-(3,4-dihydroxyphenyl)-5-hydroxy-3-decanone
Not balanced or not checked.
Compounds:
- 1-(3,4-Dihydroxyphenyl)-1-decene-3,5-dione (MNXM1370721; chebi:81310), C16H20O4, charge 0, SMILES CCCCC/C(O)=C/C(=O)/C=C/C1=CC(O)=C(O)C=C1
- 1-(3,4-dihydroxyphenyl)-5-hydroxy-3-decanone (MNXM6032; metacycM:CPD-13495), C16H24O4, charge 0, SMILES CCCCC[C@H](O)CC(=O)CCC1=CC(O)=C(O)C=C1

The same reaction in each source database:
- KEGG R08799: 1-(3,4-Dihydroxyphenyl)-1-decene-3,5-dione <=> 1-(3,4-Dihydroxyphenyl)-5-hydroxy-3-decanone
